2-hydroxyestradiol
organism not stated, Comparative Toxicogenomics Database, MeSH C001390

Interactions in context:
- COMT protein results in increased metabolism of 2-hydroxyestradiol (PMID 20600213)
- COMT protein results in increased metabolism of and results in decreased activity of 2-hydroxyestradiol (PMID 18497090)
- 2-hydroxyestradiol inhibits the reaction [Estradiol results in increased expression of CTSD] (PMID 10030690)
- CYP1A1 protein results in increased chemical synthesis of 2-hydroxyestradiol (PMID 18456490, 18497090)

Effects on cell and tissue processes:
- 2-hydroxyestradiol results in increased positive regulation of dopamine receptor signaling pathway, in Corpus Striatum (PMID 2986765)
